gly-14, Protein GLY-14 (Caenorhabditis elegans)
===============================================

Lipid-related gene in the LIPID MAPS Proteome Database (LMP007962). Gene ID 175453. UniProt G5EFK6.

Synonyms: CELE_M01F1.1
GO function: alpha-1,3-mannosylglycoprotein 2-beta-N-acetylglucosaminyltransferase activity (IDA)
GO process: protein N-linked glycosylation (IDA)
GO component: Golgi medial cisterna (ISS); perinuclear region of cytoplasm (IDA)
Domains: Glycosyl transferase, family 13; Nucleotide-diphospho-sugar transferases